iAM_Pf480: ROS Detoxification
Organism: Plasmodium falciparum 3D7
2 reactions and 2 genes.
The model file names no subsystems; reactions are grouped by the subsystem or pathway that their identifiers have in BiGG, VMH, KEGG or MetaCyc, so a group may be only a fragment of its pathway.

- 2 H+ + 2 Superoxide anion -> Hydrogen peroxide + O2 in the cytosol. Superoxide dismutase (EC 1.15.1.1), encoded by FeSOD [PF3D7_0814900]. Rhea 20696, 20699; KEGG R00275; MetaNetX MNXR104498.
- 2 H+ + 2 Superoxide anion -> Hydrogen peroxide + O2 in the mitochondria. Superoxide dismutase (EC 1.15.1.1), encoded by SOD2 [PF3D7_0623500]. Rhea 20696, 20699; KEGG R00275; MetaNetX MNXR104498.

Genes: FeSOD, SOD2